Target: hsa-miR-148b-5p
Organism: Homo sapiens
Identifier: MIMAT0004699

Regulation collected from pathway and interaction resources:
- MITF (Microphthalmia-associated transcription factor) regulates transcription of hsa-miR-148b-5p [TransmiR; PMID 19056895]